Ortholog: uncharacterized protein
KEGG ortholog K09728

Functional classification
- KEGG Orthology (KO) > Not Included in Pathway or Brite > Poorly characterized > Function unknown

Cross-references
- COG: COG1849
